PAM18
Saccharomyces cerevisiae S288C, Gene Ontology annotations (SGD)

Regulator gene: S000003998, Pam18p

Activated targets (1):
- SSC1 (S000003806), Hsp70 family ATPase SSC1: target of ATPase activator activity, direct assay, PMID 16027163
